# RBP1, retinol binding protein 1, cellular (Homo sapiens)

Lipid-related gene in the LIPID MAPS Proteome Database (LMP000058). Gene ID 5947. UniProt P09455.

Synonyms: CRABP-I; CRBP; CRBP1; CRBPI; RBPC
Alternate names: retinol-binding protein 1; CRBP-I; cellular retinol-binding protein I; retinol-binding protein 1, cellular
Map Location: 3q23
Summary: This gene encodes the carrier protein involved in the transport of retinol (vitamin A alcohol) from the liver storage site to peripheral tissue. Vitamin A is a fat-soluble vitamin necessary for growth, reproduction, differentiation of epithelial tissues, and vision. Multiple transcript variants encoding different isoforms have been found for this gene. [provided by RefSeq, Aug 2008]
Function: Intracellular transport of retinol.
Similarity: Belongs to the calycin superfamily. Fatty-acid binding protein (FABP) family.
Subcellular Location: Cytoplasm.
Tissue Specificity: Detected in nearly all the tissues with higher expression in adult ovary, pancreas, pituitary gland and adrenal gland, and fetal liver.
Reactome pathways: Retinoid metabolism and transport; The canonical retinoid cycle in rods (twilight vision)
GO function: retinal binding (IEA); retinoid binding (TAS); retinol binding (IEA); transporter activity (IEA)
GO process: phototransduction, visible light (TAS); retinoid metabolic process (TAS); vitamin A metabolic process (TAS)
GO component: cytosol (TAS)
Domains: Calycin; Calycin-like; Cytosolic fatty-acid binding; Lipocalin/cytosolic fatty-acid binding domain